A KEGG ortholog group

Functional classification
  KEGG Orthology (KO) > Brite Hierarchies > Protein families: metabolism > Peptidases and inhibitors
  Peptidases and inhibitors > Metallo peptidases > Family M6: immune inhibitor A family

This ortholog is immune inhibitor A.
KEGG ortholog K09607
Symbol: ina
EC: 3.4.24.-

Cross-references
  COG: COG4412

References
  Lovgren A et al. Molecular characterization of immune inhibitor A, a secreted virulence protease from Bacillus thuringiensis. Mol Microbiol 4:2137-46 (1990) PMID:2089225
